SLC1A5: innate immunity interactions
Curated in InnateDB. Organism: Homo sapiens.

ADRB2 interacts with SLC1A5 (physical association). coimmunoprecipitation, epithelial cell, embryonic kidney cell line, PMID 23798571; affinity chromatography technology, PMID 23798571
SLC1A5 interacts with CEBPD (physical association; SLC1A5 dna). chromatin immunoprecipitation array, keratinocyte, breast, PMID 21072181